MNXR181504: alcohol dehydrogenase [NAD(P)+]

Reaction: (2E)-geranial (MNXM1368412) + NADPH (MNXM738702) = hotrienol (MNXM56668) + NADP(+) (MNXM5)
Not balanced or not checked.
Compounds:
- (2E)-geranial (MNXM1368412; chebi:16980), C10H16O, charge 0, SMILES CC(C)=CCC/C(C)=C/C=O
- NADPH (MNXM738702; chebi:57783), C21H26N7O17P3, charge -4, SMILES NC(=O)C1=CN([C@@H]2O[C@H](COP(=O)([O-])OP(=O)([O-])OC[C@H]3O[C@@H](N4C=NC5=C4N=CN=C5N)[C@H](OP(=O)([O-])[O-])[C@@H]3O)[C@@H](O)[C@H]2O)C=CC1
- hotrienol (MNXM56668; chebi:177384), C10H16O, charge 0, SMILES C=CC(C)(O)C/C=C/C(=C)C
- NADP(+) (MNXM5; chebi:58349), C21H25N7O17P3, charge -3, SMILES NC(=O)C1=CC=C[N+]([C@@H]2O[C@H](COP(=O)([O-])OP(=O)([O-])OC[C@H]3O[C@@H](N4C=NC5=C4N=CN=C5N)[C@H](OP(=O)([O-])[O-])[C@@H]3O)[C@@H](O)[C@H]2O)=C1
EC numbers: 1.1.1.71 (alcohol dehydrogenase [NAD(P)(+)])

The same reaction in each source database:
- ModelSEED rxn36178 (alcohol dehydrogenase [NAD(P)+]; ALCOHOL-DEHYDROGENASE-NADP+-RXN.c.metaexp.CPD-7983_GERANIAL_NADP_NADPH; alcohol dehydrogenase [NAD(P)]; alcohol:NAD(P)+ oxidoreductase; aldehyde reductase (NADPH/NADH); retinal reductase): NADP + H+ + hotrienol = NADPH + Geranial
